RHEA:83535: N(6)-benzoyl-L-lysyl-[protein] + NAD(+) + H2O = 2''-O-benzoyl-ADP-D-ribose + nicotinamide + L-lysyl-[protein]

Participants:
- N(6)-benzoyl-L-lysyl-[protein]: GENERIC:20154; reactive part N(6)-benzoyl-L-lysine residue (CHEBI:233144)
- NAD(+) [NAD(1−)]: CHEBI:57540; formula C21H26N7O14P2, charge -1; SMILES NC(=O)c1ccc[n+]([C@@H]2O[C@H](COP(=O)([O-])OP(=O)([O-])OC[C@H]3O[C@@H](n4cnc5c(N)ncnc54)[C@H](O)[C@@H]3O)[C@@H](O)[C@H]2O)c1
- H2O [water]: CHEBI:15377; formula H2O, charge 0; SMILES O
- 2''-O-benzoyl-ADP-D-ribose [2''-O-benzoyl-ADP-D-ribose(2−)]: CHEBI:234233; formula C22H25N5O15P2, charge -2; SMILES Nc1ncnc2c1ncn2[C@@H]1O[C@H](COP(=O)([O-])OP(=O)([O-])OC[C@H]2OC(O)[C@H](OC(=O)c3ccccc3)[C@@H]2O)[C@@H](O)[C@H]1O
- nicotinamide: CHEBI:17154; formula C6H6N2O, charge 0; SMILES NC(=O)c1cccnc1
- L-lysyl-[protein]: GENERIC:9752; reactive part L-lysine residue (CHEBI:29969)
Reaction SMILES (left to right): *N[C@@H](CCCCNC(=O)C1=CC=CC=C1)C(*)=O.NC(=O)C1=CC=C[N+]([C@@H]2O[C@H](COP(=O)([O-])OP(=O)([O-])OC[C@H]3O[C@@H](N4C=NC5=C4N=CN=C5N)[C@H](O)[C@@H]3O)[C@@H](O)[C@H]2O)=C1.[H]O[H]>>NC1=C2/N=C\N([C@@H]3O[C@H](COP(=O)([O-])OP(=O)([O-])OC[C@H]4OC(O)[C@H](OC(=O)C5=CC=CC=C5)[C@@H]4O)[C@@H](O)[C@H]3O)C2=NC=N1.NC(=O)C1=CC=CN=C1.*N[C@@H](CCCC[NH3+])C(*)=O
Status: approved, chemically balanced.
Specific form of: N(6)-acyl-L-lysyl-[protein] + NAD(+) + H2O = 2''-O-acyl-ADP-D-ribose + nicotinamide + L-lysyl-[protein] (RHEA:54172)

Enzymes curated in Swiss-Prot (8 proteins, 6 organisms):
- Homo sapiens (Human): SIRT2, NAD-dependent protein deacetylase sirtuin-2 (Q8IXJ6; physiological direction left-to-right; experimental; PMID:30154464); SIRT3, NAD-dependent protein deacetylase sirtuin-3, mitochondrial (Q9NTG7; physiological direction left-to-right; experimental; PMID:39524354)
- Mus musculus (Mouse): Sirt3, NAD-dependent protein deacetylase sirtuin-3 (Q8R104; physiological direction left-to-right; by similarity); Sirt2, NAD-dependent protein deacetylase sirtuin-2 (Q8VDQ8; physiological direction left-to-right; experimental; PMID:30154464)
- Danio rerio (Zebrafish) (Brachydanio rerio): sirt2, NAD-dependent protein deacetylase sirtuin-2 (Q7ZVK3; physiological direction left-to-right; by similarity)
- Macaca fascicularis (Crab-eating macaque) (Cynomolgus monkey): SIRT2, NAD-dependent protein deacetylase sirtuin-2 (Q4R834; physiological direction left-to-right; by similarity)
- Pongo abelii (Sumatran orangutan) (Pongo pygmaeus abelii): SIRT2, NAD-dependent protein deacetylase sirtuin-2 (Q5RBF1; physiological direction left-to-right; by similarity)
- Rattus norvegicus (Rat): Sirt2, NAD-dependent protein deacetylase sirtuin-2 (Q5RJQ4; physiological direction left-to-right; by similarity)

Literature: PMID:30154464
